Peptidoglycan recycling in Rhizobium meliloti (strain 1021) (Ensifer meliloti) (Sinorhizobium meliloti)

Class: Cell wall biogenesis

Member: Anhydro-N-acetylmuramic acid kinase, gene anmK (R01738), UniProt Q92PK6, EC 2.7.1.170
  1,6-anhydro-N-acetyl-beta-muramate + ATP + H2O = N-acetyl-D-muramate 6-phosphate + ADP + H(+) [RHEA:24952]
  Evidence for the pathway: by sequence model
